Relations of Homo sapiens ACO1 in PhosphoSitePlus, through Pathway Commons

ACO1 has its phosphorylation controlled by PRKCA [PMID 8262977, 12972614, 15263083, 15636585, 16424901, 19269970 and 1 more].